Biosynthesis of rapamycin in Streptomyces rapamycinicus NRRL 5491

Organism: Streptomyces rapamycinicus NRRL 5491 (NCBI taxon 1343740)
Biosynthetic class: NRPS, Type I; PKS
Locus: X86780.1
Annotation: completeness unknown, quality questionable.

Compounds
rapamycin: C51H79NO13, 913.5551 Da; SMILES [H][C@@]12CC[C@@H](C)[C@@](O)(O1)C(=O)C(=O)N1CCCC[C@@]1([H])C(=O)O[C@@]([H])(CC(=O)[C@H](C)\C=C(C)\[C@@H](O)[C@@H](OC)C(=O)[C@H](C)C[C@H](C)\C=C\C=C\C=C(C)\[C@H](C2)OC)[C@H](C)C[C@@H]1CC[C@@H](O)[C@@H](C1)OC; bioactivity: antifungal, cytotoxic; database ids npatlas:NPA0414, pubchem:5284616

Genes, in cluster order
orfZZ (CAA60449.1; 290 aa, - strand): monosaccharide transporter. predicted role: transport
orfZ (CAA60450.1; 389 aa, - strand). predicted role: biosynthetic, additional; domains Abhydrolase_6, PF00561
orfY (CAA60451.1; 204 aa, + strand): regulator of antibiotic transport complexes. predicted role: regulatory
orfX (CAA60452.1; 235 aa, - strand): ABC-transporter. predicted role: transport
orfW (CAA60453.1; 459 aa, - strand)
orfV (CAA60454.1; 437 aa, - strand): membrane transport protein
orfR (CAA60455.1; 220 aa, + strand): response regulator. predicted role: regulatory
orfS (CAA60456.1; 399 aa, + strand): sensory protein kinase. predicted role: regulatory
orfU (CAA60457.1; 200 aa, - strand)
rapT (CAA60458.1; 264 aa, - strand): ketoreductase/dehydrogenase. predicted role: biosynthetic, additional; domain order PKS_KR
rapB (CAA60459.1; 10223 aa, - strand): polyketide synthase. predicted role: biosynthetic; domain order PKS_KS(Modular-KS) - PKS_AT - PKS_DH - PKS_KR - ACP - PKS_KS(Modular-KS) - PKS_AT - PKS_DH - PKS_KR - ACP - PKS_KS(Modular-KS) - PKS_AT - PKS_DH - PKS_ER - PKS_KR - ACP - PKS_KS(Modular-KS) - PKS_AT - PKS_DH - PKS_KR - ACP - PKS_KS(Modular-KS) - PKS_AT - PKS_DH - PKS_KR - ACP - PKS_KS(Modular-KS) - PKS_AT - PKS_DH - PKS_KR - ACP - PKS_Docking_Cterm
rapA (CAA60460.1; 8563 aa, - strand): polyketide synthase. predicted role: biosynthetic; domain order CAL_domain - PKS_ER - PKS_PP - PKS_KS(Modular-KS) - PKS_AT - PKS_DH - PKS_ER - PKS_KR - ACP - PKS_KS(Modular-KS) - PKS_AT - PKS_DH - PKS_KR - PKS_PP - PKS_KS(Modular-KS) - PKS_AT - PKS_DH - PKS_ER - PKS_KR - ACP - PKS_KS(Modular-KS) - PKS_AT - PKS_DH - PKS_KR - ACP - PKS_Docking_Cterm
rapP (CAA60461.1; 1541 aa, + strand): pipecolate incorporating enzyme. predicted role: biosynthetic; domain order Condensation_LCL - AMP-binding - PCP - Condensation_LCL
rapC (CAA60462.1; 6260 aa, + strand): polyketide synthase. predicted role: biosynthetic; domain order PKS_Docking_Nterm - PKS_KS(Modular-KS) - PKS_AT - PKS_DH - PKS_KR - ACP - PKS_KS(Modular-KS) - PKS_AT - PKS_DH - PKS_KR - ACP - PKS_KS(Modular-KS) - PKS_AT - PKS_DH - PKS_ER - PKS_KR - ACP - PKS_KS(Modular-KS) - PKS_AT - ACP
rapQ (CAA60463.1; 211 aa, + strand): methyltransferase. predicted role: biosynthetic, additional; domain order oMT
rapO (CAA60464.1; 77 aa, - strand): ferredoxin
rapN (CAA60465.1; 404 aa, - strand): cytochrome P450. predicted role: biosynthetic, additional; domains p450
rapM (CAA60466.1; 317 aa, - strand): methyltransferase. predicted role: biosynthetic, additional; domain order oMT
rapL (CAA60467.1; 343 aa, - strand): lysine cyclodeaminase. predicted role: biosynthetic, additional
rapK (CAA60468.1; 334 aa, + strand): pteridine-dependent dioxygenase
rapJ (CAA60469.1; 386 aa, + strand): cytochrome P450. predicted role: biosynthetic, additional; domains p450
rapI (CAA60470.1; 260 aa, + strand): methyltransferase
orfH (CAA60471.1; 872 aa, - strand): regulator of cholesterol oxidase. predicted role: regulatory
orfG (CAA60472.1; 330 aa, + strand): helix-turn-helix DNA binding protein. predicted role: regulatory
orfF (CAA60473.1; 453 aa, - strand): membrane transport protein. predicted role: transport
orfE (CAA60474.1; 465 aa, - strand)
orfD (CAA60475.1; 387 aa, + strand)
orfDD (CAA60476.1; 207 aa, + strand): cystathione synthase. predicted role: biosynthetic, additional; domains PALP

Assembly line
Module Unk01 on rapP (NRPS type1): adenylation selecting pipecolic acid

References: PMID 7644502, PMID 8635730, PMID 8635756